Automatic matches of the figure's words to Homo sapiens gene names (unchecked): IGF1, VTN, GPI, SMPDL3B

Caption: Schematic depiction of uPAR/suPAR-αvβ3 integrin signaling at the glomerular filtration level in health and diabetic disease. In resting podocytes, uPAR interacts with uPA and anchored to the outer plasma membrane with GPI. This complex is connected to αvβ3 integrin through vitronectin, a β3 integrin ligand. This leads to the initiation of “outside-in” signaling events, which requires the recruitment of linker proteins (paxillin, talin, and vinculin) by integrins for actin involvement. This signaling pathway is responsible for proper actin cytoskeleton assembly, lamellipodia formation, growth, proliferation, differentiation, and cell survival. ECM proteins such as fibronectin, collagen, and laminin are also involved in many cellular activities including ECM organization, cell adhesion and migration. Three homologous domains of uPAR are denoted by D1, D2, and D3, respectively (left panel). In the hyperglycemic state, αvβ3 integrin activity increases causing altered adhesion, migration, and proliferation. These intracellular changes might initiate an “inside-out” signaling affecting integrin's binding affinity. Soluble uPAR also increases in circulation and probably contributes to the pathology of the diabetic kidney disease, which can be characterized as impaired cytoskeletal organization and podocyte FP effacement. The pathogenic suPAR is mainly generated by bone marrow-immature myeloid cells. Podocyte-specific expression of SMPDL-3b, which is elevated during the course of diabetic kidney disease, prevents αvβ3 integrin activation by interacting with suPAR. This eventually increases RhoA activity and podocyte susceptibility to apoptosis. αvβ3 integrin receptors are also expressed in glomerular endothelium and exposure of endothelial cells to hyperglycemia leads to pathologic outcomes in these cells such as endothelial permeability, migration, and proliferation in response to the ligand occupancy of αvβ3 and concomitant stimulation of IGF-1 (middle panel). Targeting uPAR and suPAR with an uPAR-specific monoclonal antibody can attenuate the adverse effects of uPAR/suPAR-dependent integrin signaling. Using antibodies that bind preferentially to the activated and/or ligand-occupied forms of β3 integrin and β3 integrin small molecule inhibitor, cycloRGDfV, offer alternative ways to disentangle its interactions with uPAR/suPAR. Blocking the ligand occupancy of αvβ3 inhibits the pathogenic mechanisms stimulated by IGF-1 (right panel).
Paper: Soluble Urokinase Receptor and the Kidney Response in Diabetes Mellitus. Ranadheer R. Dande, et al. J Diabetes Res. 2017;2017:3232848. PMC5449757, F1
Pathway figure: Schematic depiction of uPAR/suPARAvB3 integrin signaling at the glomerular filtration level in health and diabetic disease
